MIR6127 (Homo sapiens): relations recorded in Comparative Toxicogenomics Database

MIR6127 is affected by Aflatoxin B2 alpha [PMID 30157460].